Pyrroles (cpd28009) in ModelSEED biochemistry

formula C4H5N, charge 0, mass 67.0; SMILES c1cc[nH]c1; InChIKey KAESVJOAVNADME-UHFFFAOYSA-N

Synonyms: a pyrrole

MetaCyc Pyrroles

Formed in:
- H2O + Pyrrole-2-carboxylate => H2CO3 + Pyrroles (rxn22787, EC 4.1.1.93)
- H+ + Pyrrole-2-carboxylate => CO2 + Pyrroles (rxn22858, EC 4.1.1.93)